Sulfonamides
Rattus norvegicus, Comparative Toxicogenomics Database, MeSH D013449

Interactions in context:
- Sulfonamides analog binds to and results in decreased activity of CCKAR protein (PMID 19811913)
- Sulfonamides analog binds to and results in decreased activity of CCKBR protein (PMID 19811913)
